Organism: Cereibacter sphaeroides (strain ATCC 17029 / ATH 2.4.9) (Rhodobacter sphaeroides)

Sub-pathway: D-alanine from L-alanine
Step 1 of 1: Alanine racemase, gene alr (Rsph17029_1123), UniProt A3PIR7, EC 5.1.1.1
  L-alanine = D-alanine [RHEA:20249]
  Cofactors: pyridoxal 5'-phosphate
  Evidence for the pathway: by sequence model

Pathway: D-alanine biosynthesis (amino-acid biosynthesis) in Cereibacter sphaeroides (strain ATCC 17029 / ATH 2.4.9) (Rhodobacter sphaeroides).
